Class: G protein-coupled receptor

Ligands:
1. [125I]LSD (agonist, full agonist; pKd 9.3; mouse; PMID 8450829)
2. [3H]5-CT (agonist, full agonist; mouse; PMID 9928243)

Target: 5-ht5b receptor
Family: 5-Hydroxytryptamine receptors
Genes: human HTR5BP; mouse Htr5b; rat Htr5b